RHEA:16085: UDP-N-acetylmuramoyl-tripeptide--D-alanyl-D-alanine ligase

Enzyme classification: EC 6.3.2.10, UDP-N-acetylmuramoyl-tripeptide--D-alanyl-D-alanine ligase
Equation: UDP-N-acetyl-alpha-D-muramoyl-L-alanyl-gamma-D-glutamyl-L-lysine + D-alanyl-D-alanine + ATP = UDP-N-acetyl-alpha-D-muramoyl-L-alanyl-gamma-D-glutamyl-L-lysyl-D-alanyl-D-alanine + ADP + phosphate + H(+)
Left side:
- UDP-N-acetyl-alpha-D-muramoyl-L-alanyl-gamma-D-glutamyl-L-lysine [UDP-N-acetyl-α-D-muramoyl-L-alanyl-D-γ-glutamyl-L-lysinate(3−)]: CHEBI:83903; formula C34H52N7O24P2, charge -3; SMILES CC(=O)N[C@H]1[C@@H](OP(=O)([O-])OP(=O)([O-])OC[C@H]2O[C@@H](n3ccc(=O)[nH]c3=O)[C@H](O)[C@@H]2O)O[C@H](CO)[C@@H](O)[C@@H]1O[C@H](C)C(=O)N[C@@H](C)C(=O)N[C@H](CCC(=O)N[C@@H](CCCC[NH3+])C(=O)[O-])C(=O)[O-]
- D-alanyl-D-alanine [D-alanyl-D-alanine zwitterion]: CHEBI:57822; formula C6H12N2O3, charge 0; SMILES C[C@@H]([NH3+])C(=O)N[C@H](C)C(=O)[O-]
- ATP [ATP(4−)]: CHEBI:30616; formula C10H12N5O13P3, charge -4; SMILES Nc1ncnc2c1ncn2[C@@H]1O[C@H](COP(=O)([O-])OP(=O)([O-])OP(=O)([O-])[O-])[C@@H](O)[C@H]1O
Right side:
- UDP-N-acetyl-alpha-D-muramoyl-L-alanyl-gamma-D-glutamyl-L-lysyl-D-alanyl-D-alanine [UDP-N-acetyl-α-D-muramoyl-L-alanyl-γ-D-glutamyl-L-lysyl-D-alanyl-D-alaninate(3−)]: CHEBI:70758; formula C40H62N9O26P2, charge -3; SMILES CC(=O)N[C@H]1[C@@H](OP(=O)([O-])OP(=O)([O-])OC[C@H]2O[C@@H](n3ccc(=O)[nH]c3=O)[C@H](O)[C@@H]2O)O[C@H](CO)[C@@H](O)[C@@H]1O[C@H](C)C(=O)N[C@@H](C)C(=O)N[C@H](CCC(=O)N[C@@H](CCCC[NH3+])C(=O)N[C@H](C)C(=O)N[C@H](C)C(=O)[O-])C(=O)[O-]
- ADP [ADP(3−)]: CHEBI:456216; formula C10H12N5O10P2, charge -3; SMILES Nc1ncnc2c1ncn2[C@@H]1O[C@H](COP(=O)([O-])OP(=O)([O-])[O-])[C@@H](O)[C@H]1O
- phosphate [hydrogenphosphate]: CHEBI:43474; formula HO4P, charge -2; SMILES O=P([O-])([O-])O
- H(+) [hydron]: CHEBI:15378; formula H, charge 1; SMILES [H+]
Reaction SMILES (left to right): CC(=O)N[C@H]1[C@@H](OP(=O)([O-])OP(=O)([O-])OC[C@H]2O[C@@H](N3C=CC(=O)NC3=O)[C@H](O)[C@@H]2O)O[C@H](CO)[C@@H](O)[C@@H]1O[C@H](C)C(=O)N[C@@H](C)C(=O)N[C@H](CCC(=O)N[C@@H](CCCC[NH3+])C(=O)[O-])C(=O)[O-].C[C@@H]([NH3+])C(=O)N[C@H](C)C(=O)[O-].NC1=NC=NC2=C1N=CN2[C@@H]1O[C@H](COP(=O)([O-])OP(=O)([O-])OP(=O)([O-])[O-])[C@@H](O)[C@H]1O>>CC(=O)N[C@H]1[C@@H](OP(=O)([O-])OP(=O)([O-])OC[C@H]2O[C@@H](N3C=CC(=O)NC3=O)[C@H](O)[C@@H]2O)O[C@H](CO)[C@@H](O)[C@@H]1O[C@H](C)C(=O)N[C@@H](C)C(=O)N[C@H](CCC(=O)N[C@@H](CCCC[NH3+])C(=O)N[C@H](C)C(=O)N[C@H](C)C(=O)[O-])C(=O)[O-].NC1=NC=NC2=C1N=CN2[C@@H]1O[C@H](COP(=O)([O-])OP(=O)([O-])[O-])[C@@H](O)[C@H]1O.O=P([O-])([O-])O.[H+]
Status: approved, chemically balanced.
Gene Ontology function: GO:0047480 UDP-N-acetylmuramoyl-tripeptide-D-alanyl-D-alanine ligase activity
Cross-references: MetaCyc 6.3.2.10-RXN; KEGG R04573

Enzymes curated in Swiss-Prot (2 proteins, 2 organisms):
- Staphylococcus aureus (strain NCTC 8325 / PS 47): murF, UDP-N-acetylmuramoyl-tripeptide--D-alanyl-D-alanine ligase (Q2FWH4; experimental; PMID:20659527)
- Staphylococcus aureus (strain COL): murF, UDP-N-acetylmuramoyl-tripeptide--D-alanyl-D-alanine ligase (A0A0H2WWP1; by sequence model)

Literature: PMID:11699883
